Mogat1 (2-acylglycerol O-acyltransferase 1, Q91ZV4), Mus musculus

Lipid metabolism enzyme curated in SwissLipids (SLP:000000300). Curated reactions: 19.

- 2-(9Z)-octadecenoylglycerol + (9Z)-octadecenoyl-CoA => 1,2-di-(9Z-octadecenoyl)-sn-glycerol + CoA [RHEA:37912]
- (9Z)-octadecenoyl-CoA + 1-(9Z)-octadecenoylglycerol => CoA + 1,2-dioleoylglycerol [RHEA:37916]
- butanoyl-CoA + 2-(9Z)-octadecenoylglycerol => 1-butyryl-2-(9Z)-octadecenoyl-sn-glycerol + CoA [RHEA:38052]
- 2-(9Z)-octadecenoylglycerol + octanoyl-CoA => 1-octanoyl-2-(9Z)-octadecenoyl-sn-glycerol + CoA [RHEA:38060]
- 2-(9Z)-octadecenoylglycerol + dodecanoyl-CoA => CoA + 1-dodecanoyl-2-(9Z-octadecenoyl)-sn-glycerol [RHEA:38064]
- tetradecanoyl-CoA + 2-(9Z)-octadecenoylglycerol => 1-tetradecanoyl-2-(9Z-octadecenoyl)-sn-glycerol + CoA [RHEA:38068]
- 2-(9Z)-octadecenoylglycerol + hexadecanoyl-CoA => CoA + 1-hexadecanoyl-2-(9Z-octadecenoyl)-sn-glycerol [RHEA:38072]
- 2-(9Z)-octadecenoylglycerol + octadecanoyl-CoA => 1-octadecanoyl-2-(9Z-octadecenoyl)-sn-glycerol + CoA [RHEA:38076]
- eicosanoyl-CoA + 2-(9Z)-octadecenoylglycerol => CoA + 1-eicosanoyl-2-(9Z-octadecenoyl)-sn-glycerol [RHEA:38080]
- (9Z,12Z)-octadecadienoyl-CoA + 2-(9Z)-octadecenoylglycerol => CoA + 1-(9Z,12Z-octadecadienoyl)-2-(9Z-octadecenoyl)-sn-glycerol [RHEA:38084]
- 2-(9Z)-octadecenoylglycerol + (5Z,8Z,11Z,14Z)-eicosatetraenoyl-CoA => 1-(5Z,8Z,11Z,14Z-eicosatetraenoyl)-2-(9Z-octadecenoyl)-sn-glycerol + CoA [RHEA:38088]
- 1-monolauroylglycerol + (9Z)-octadecenoyl-CoA => 1-lauroyl-2-oleoylglycerol + CoA [RHEA:38116]
- 1-monomyristoylglycerol + (9Z)-octadecenoyl-CoA => CoA + 1-myristoyl-2-oleoylglycerol [RHEA:38120]
- (9Z)-octadecenoyl-CoA + 1-hexadecanoylglycerol => CoA + 1-hexadecanoyl-2-(9Z)-octadecenoylglycerol [RHEA:38124]
- 1 1-octadecanoylglycerol + 1 (9Z)-octadecenoyl-CoA => 1 1-octadecanoyl-2-(9Z)-octadecenoylglycerol + 1 CoA [RHEA:38128]
- 1-monolinolein + (9Z)-octadecenoyl-CoA => 1-linoleoyl-2-oleoylglycerol + CoA [RHEA:38132]
- 1-alpha-linolenoylglycerol + (9Z)-octadecenoyl-CoA => CoA + 1-alpha-linolenoyl-2-oleoylglycerol [RHEA:38136]
- (9Z)-octadecenoyl-CoA + 1-(5Z,8Z,11Z,14Z-eicosatetraenoyl)-glycerol => 1-(5Z,8Z,11Z,14Z-eicosatetraenoyl)-2-(9Z-octadecenoyl)-glycerol + CoA [RHEA:38140]
- hexadecanoyl-CoA + hexadecane-1,2-diol => 2-hydroxyhexadecyl hexadecanoate + CoA [RHEA:38172]